Reaction: diphosphate + neryl diphosphate = farnesyl diphosphate + isopentenyl diphosphate
Not balanced or not checked.
Compounds:
- diphosphate (MNXM11; chebi:33019), HO7P2, charge -3, SMILES [H]OP(=O)([O-])OP(=O)([O-])[O-]
- neryl diphosphate (MNXM1580; chebi:57665), C10H17O7P2, charge -3, SMILES CC(C)=CCC/C(C)=C\COP(=O)([O-])OP(=O)([O-])[O-]
- farnesyl diphosphate (MNXM1363834; chebi:50277), C15H28O7P2, charge 0, SMILES CC(C)=CCCC(C)=CCCC(C)=CCOP(=O)(O)OP(=O)(O)O
- isopentenyl diphosphate (MNXM83; chebi:128769), C5H9O7P2, charge -3, SMILES C=C(C)CCOP(=O)([O-])OP(=O)([O-])[O-]

The same reaction in each source database:
- SABIO-RK: Isopentenyl diphosphate + trans,trans-Farnesyl diphosphate = Diphosphate + poly-cis-Polyprenyl diphosphate

Names: ditrans,polycis-undecaprenyl-diphosphate synthase [(2E,6E)-farnesyl-diphosphate specific]
EC numbers: 2.5.1.31 (ditrans,polycis-undecaprenyl-diphosphate synthase [(2E,6E)-farnesyl-diphosphate specific])
Source identifiers: SABIO-RK 12028
MetaNetX MNXR144357
